Pathway figure: Increasing lipid yield in Yarrowia lipolytica through phosphoketolase and phosphotransacetylase expression in a phosphofructokinase deletion strain
Paper: Increasing lipid yield in Yarrowia lipolytica through phosphoketolase and phosphotransacetylase expression in a phosphofructokinase deletion strain. Annapurna Kamineni, et al. Biotechnol Biofuels. 2021;14:113. PMC8094482, F1

Caption: Lipid synthesis pathway for triolein production in Y. lipolytica. The native glucose to lipid synthesis pathway is shown in black, the pentose phosphate pathway is shown in green, the heterologous Xpk/Pta pathway is shown in blue and PFK1 deletion in red. List of enzymes: ACL ATP:citrate lyase, CIT citrate synthase, ELO elongase, FAS fatty acid synthase, FBP fructose 1,6-bisphosphatase, OLE – Δ9 fatty acid desaturase, PDH pyruvate dehydrogenase, PFK phosphofructokinase, PGI phosphoglucoisomerase, PTA phosphotransacetylase, XPK phosphoketolase. DHAP dihydroxyacetone phosphate, Ga3P glyceraldehyde 3-phosphate, Ma-CoA malonyl-CoA
